# ITGAM
Organism: Homo sapiens
Protein name: Integrin alpha-M

Receptors in cell-cell communication lists:
- ICAM1 (Intercellular adhesion molecule 1): listed by NicheNet v1, NicheNet v2; most lists have ligand and receptor the other way round
- CD209 (CD209 antigen): listed by ConnectomeDB2025; PMID 16246332
- GP1BA (Platelet glycoprotein Ib alpha chain): listed by NicheNet v1; predicted
- ICAM2 (Intercellular adhesion molecule 2): listed by NicheNet v1; most lists have ligand and receptor the other way round; predicted
- JAM3 (Junctional adhesion molecule C): listed by NicheNet v1; most lists have ligand and receptor the other way round; predicted
- PLAUR (Urokinase plasminogen activator surface receptor): listed by NicheNet v1; predicted